MNXR207183: reaction in the MetaNetX namespace

Reaction: sulfochenodeoxycholate (MNXM1560471) [side 1] + 2 Na(+) (MNXM27) [side 1] = sulfochenodeoxycholate (MNXM1560471) [side 2] + 2 Na(+) (MNXM27) [side 2]
Mass and charge balanced. Transport between compartments.

The same reaction in each source database:
- VMH r1503: 2 Sodium [extracellular] + sulfochenodeoxycholate [extracellular] => 2 Sodium [cytosol] + sulfochenodeoxycholate [cytosol]
